Pathway: 5-phospho-alpha-D-ribose 1-diphosphate biosynthesis
Organism: Klebsiella pneumoniae subsp. pneumoniae (strain ATCC 700721 / MGH 78578)

Class: Metabolic intermediate biosynthesis

Sub-pathway: 5-phospho-alpha-D-ribose 1-diphosphate from D-ribose 5-phosphate (route II)
Step 3 of 3: Ribose 1,5-bisphosphate phosphokinase PhnN, gene phnN (KPN78578_44230), UniProt A6TH13, EC 2.7.4.23
  alpha-D-ribose 1,5-bisphosphate + ATP = 5-phospho-alpha-D-ribose 1-diphosphate + ADP [RHEA:20109]
  Function: Catalyzes the phosphorylation of ribose 1,5-bisphosphate to 5-phospho-D-ribosyl alpha-1-diphosphate (PRPP).
  Evidence for the pathway: by sequence model
